Olfr830 (MGI:MGI:3030664)
Organism: Mus musculus
Type: Gene Ontology causal activity model

Annotated activities:
- Or7g18 acts causally upstream of or within sensory perception of smell [sequence alignment: PMID 14611657]
- Or7g18 acts causally upstream of or within G protein-coupled receptor signaling pathway [sequence alignment: PMID 14611657]
- Or7g18 has olfactory receptor activity [sequence alignment: PMID 14611657]
Other statements:
- Or7g18 (located in membrane) [sequence alignment: PMID 14611657]